Amyloid fiber formation

Organism: Homo sapiens
Source: Reactome R-HSA-977225; GO: amyloid fibril formation (GO:1990000)

Amyloid is a term used to describe deposits of fibrillar proteins, typically extracellular. The abnormal accumulation of amyloid, amyloidosis, is a term associated with tissue damage caused by amyloid deposition, seen in numerous diseases including neurodegenerative diseases such as Alzheimer's, Parkinson's and Huntington's. Amyloid deposits consist predominantly of amyloid fibrils, rigid, non-branching structures that form ordered assemblies, characteristically with a cross beta-sheet structure where the sheets run parallel to the direction of the fibril (Sawaya et al. 2007). Often the fibril has a left-handed twist (Nelson & Eisenberg 2006). At least 27 human proteins form amyloid fibrils (Sipe et al. 2010). Many of these proteins have non-pathological functions; the trigger that leads to abnormal aggregations differs between proteins and is not well understood but in many cases the peptides are abnormal fragments or mutant forms arising from polymorphisms, suggesting that the initial event may be aggregation of misfolded or unfolded peptides. Early studies of Amyloid-beta assembly led to a widely accepted model that assembly was a nucleation-dependent polymerization reaction (Teplow 1998) but it is now understood to be more complex, with multiple 'off-pathway' events leading to a variety of oligomeric structures in addition to fibrils (Roychaudhuri et al. 2008), though it is unclear whether these intermediate steps are required in vivo. An increasing body of evidence suggests that these oligomeric forms are primarily responsible for the neurotoxic effects of Amyloid-beta (Roychaudhuri et al. 2008), alpha-synuclein (Winner et al. 2011) and tau (Dance & Strobel 2009, Meraz-Rios et al. 2010). Amyloid oligomers are believed to have a common structural motif that is independent of the protein involved and not present in fibrils (Kayed et al. 2003). Conformation dependent, aggregation specific antibodies suggest that there are 3 general classes of amyloid oligomer structures (Glabe 2009) including annular structures which may be responsible for the widely reported membrane permeabilization effect of amyloid oligomers. Toxicity of amyloid oligomers preceeds the appearance of plaques in mouse models (Ferretti et al. 2011).
Fibrils are often associated with other molecules, notably heparan sulfate proteoglycans and Serum Amyloid P-component, which are universally associated and seem to stabilize fibrils, possibly by protecting them from degradation.
PMID: 9686307, 21143159, 21325059, 16302959, 17190616, 17468747, 21039326, 19943854, 18845536, 12702875

Part of: Metabolism of proteins

Steps, following the curated links (steps without a link are placed after those that make their inputs):

(1) NAT8,8B acetylate BACE1
Inputs: 7 Ac-CoA + BACE1(22-501)
Outputs: 7K-BACE1 + 7 CoA-SH
Compartment: endoplasmic reticulum lumen
Catalysed by: NAT8, 8B [endoplasmic reticulum membrane], L-lysine N6-acetyltransferase activity, acting on acetyl phosphate as donor (EC 2.3.1.32)
N-acetyltransferase 8 and 8B (NAT8, 8B) can mediate the molecular stabilisation of BACE1, the membrane protein that acts as the rate-limiting enzyme in the generation of the Alzheimer disease amyloid beta-peptide. Specifically, nascent BACE1 is transiently acetylated on seven lysine residues in the ER lumen which protects the nascent protein from degradation in the ER Golgi intermediate compartment (ERGIC) and allows it to reach the Golgi apparatus (Ko & Puglielli 2009, Costantini et al. 2007). Lysine-acetylated BACE1 (7K-BACE1) is deacetylated in the Golgi apparatus.
Where:
  Ac-CoA = acetyl-CoA(4-)
  7K-BACE1: with N6-acetyl-L-lysine at 126, N6-acetyl-L-lysine at 275, N6-acetyl-L-lysine at 279, N6-acetyl-L-lysine at 285, N6-acetyl-L-lysine at 299, N6-acetyl-L-lysine at 300, N6-acetyl-L-lysine at 307
  CoA-SH = coenzyme A(4-)
  NAT8, 8B = any of NAT8, NAT8B
PMID: 17425515, 19011241

(2) BACE1 translocates from ER lumen to Golgi apparatus
Inputs: 7K-BACE1 [endoplasmic reticulum lumen]
Outputs: 7K-BACE1 [Golgi-associated vesicle lumen]
Beta secretase 1 (BACE1) is acetylated on 7 lysine residues inthe ER lumen (7K-BACE1). This protects the nascent protein from degradation in the ER Golgi intermediate compartment (ERGIC) and allows it to reach the Golgi apparatus (Kandalepas & Vassar 2014). The mechanism of this translocation is unknown.
PMID: 24893886
Next: step 3

(3) FURIN cleaves 7K-BACE1 to 7K-BACE1(46-501)
Inputs: 7K-BACE1
Outputs: BACE1(22-45) + 7K-BACE1(46-501)
Compartment: Golgi-associated vesicle lumen
Catalysed by: Furin [Golgi membrane], endopeptidase activity
FURIN is the most likely endopeptidase that cleaves the BACE propeptide domain (BACE1(22-45)) to form the mature enzyme (7K-BACE1(46-501). Although the pro-enzyme possesses proteolytic activity, this activity is approximately doubled following removal of the prodomain (Bennett et al. 2000).
Where:
  7K-BACE1(46-501): with N6-acetyl-L-lysine at 126, N6-acetyl-L-lysine at 275, N6-acetyl-L-lysine at 279, N6-acetyl-L-lysine at 285, N6-acetyl-L-lysine at 299, N6-acetyl-L-lysine at 300, N6-acetyl-L-lysine at 307
PMID: 10956649
Next: step 4

(4) Unknown deacetylase deacetylates 7K-BACE1(46-501)
Inputs: 7 H2O [Golgi lumen] + 7K-BACE1(46-501) [Golgi-associated vesicle lumen]
Outputs: 7 CH3COO- [Golgi lumen] + BACE1(46-501) [Golgi-associated vesicle lumen]
Catalysed by: BACE1 deacetylase [Golgi-associated vesicle lumen], protein lysine deacetylase activity (EC 2.3.1.286)
Mature beta secretase 1, acetylated on 7 lysine residues (7K-BACE1(46-501), is deacetylated by an unknown deacetylase in the Golgi apparatus (Kandalepas & Vassar 2014).
Where:
  CH3COO- = acetate
PMID: 24893886
Next: step 5

(5) BACE1(46-501) translocates from Golgi lumen to plasma membrane
Inputs: BACE1(46-501) [Golgi-associated vesicle lumen]
Outputs: BACE1(46-501) [plasma membrane]
BACE1(46-501) translocates from the Golgi lumen to the plasma membrane (Walter et al. 2001).
PMID: 11278841
Next: step 6

(6) BACE1 binds GGA1,2,3
Inputs: GGA1,2,3 [endosome membrane] + BACE1(46-501) [plasma membrane]
Outputs: BACE1:GGA1,2,3 [plasma membrane]
Beta-secretase 1 (BACE1, memapsin-2) mediates the proteolytic processing of amyloid precursor protein (APP). BACE1 is transported from the plasma membrane to endosomes where APP hydrolysis takes place. The acid-cluster-dileucine (ACDL) motif in the cytosolic domain of BACE1 is able to bind to the VHS domain of ADP-ribosylation factor-binding proteins 1, 2 and 3 (GGA1,2,3) which play a role in protein sorting and trafficking between the trans-Golgi network (TGN) and endosomes. This is the presumed recognition step for BACE1 transport to endosomes (He et al. 2003).
Where:
  GGA1,2,3 = any of GGA1, GGA2, GGA3
  BACE1:GGA1,2,3 = complex of GGA1,2,3, BACE1(46-501)
PMID: 14567678

(7) BACE1:GGA1,2,3 translocates from plasma membrane to endosome
Inputs: BACE1:GGA1,2,3 [plasma membrane]
Outputs: GGA1,2,3 [endosome membrane] + BACE1(46-501) [endosome membrane]
Beta-secretase 1 (BACE1, memapsin-2) mediates the proteolytic processing of amyloid precursor protein (APP). BACE1 is transported from the cell surface to endosomes where APP hydrolysis takes place. The acid-cluster-dileucine (ACDL) motif in the cytosolic domain of BACE1 is able to bind to the VHS domain of ADP-ribosylation factor-binding proteins 1, 2 and 3 (GGA1,2,3) which play a role in protein sorting and trafficking between the trans-Golgi network (TGN) and endosomes. This is the presumed recognition step for BACE1 transport to endosomes (He et al. 2003).
PMID: 14567678
Next: step 9

(8) APP translocates from plasma membrane to endosome lumen
Inputs: APP(18-770) [plasma membrane]
Outputs: APP(18-770) [endosome lumen]
APP that does not get processed by alpha-secretase in the non-amyloidogenic pathway is internalised to endosomes for further processing (Baranello et al. 2015).
PMID: 25523424
Next: step 9

(9) BACE1 cleaves APP(18-770) to APP(18-671) and APP(672-770)
Inputs: APP(18-770)
Outputs: APP(672-770) + APP(18-671)
Compartment: endosome lumen
Catalysed by: BACE1(46-501) [endosome membrane], beta-aspartyl-peptidase activity (EC 3.4.19.5)
Amyloid precursor protein (APP(18-770)) is processed by one of two distinct proteolytic pathways; the non-amyloidogenic pathway where alpha-secretase cleaves APP at the cell surface within the A-beta domain, liberating APPs-alpha and the amyloidogenic pathway, where beta-secretase followed by gamma-secretase cleavages results in peptides which are the main fibril-forming peptides implicated in Alzheimer's disease. In the first step of the amyloidogenic pathway, the endosomal membrane protein beta-secretase 1 (BACE1) catalyses the cleavage of APP(18-770) within the ectodomain and liberates a soluble proteolytic fragment, termed soluble APP-beta (APPs-beta, APP(18-671)) and C99 (APP(672-770) (Baranello et al. 2015, Andrew et al. 2016). APP processing can occur in several endocytic and secretory pathways. For simplicity, the endosome has been chosen in this event.
PMID: 27474742, 25523424
Next: step 10

(10) Gamma secretase cleaves APPs-beta to Abeta-40 and Abeta-42
Inputs: 2 APP(672-770)
Outputs: APP(672-713) + APP(672-711) + APP(712-770) + APP(714-770)
Compartment: endosome lumen
Catalysed by: gamma-secretase complex [endosome membrane], endopeptidase activity
Beta secretase 1 (BACE1) catalyses the cleavage of APP(18 770) within the ectodomain and liberates a soluble proteolytic fragment, termed soluble APP beta (APPs beta, APP(18 671)) (Parvathy et al. 1999, Kinoshita et al. 2003). APPs beta is subsequently cleaved by the presenilin (PS) containing gamma secretase complex to eventually (step wise details of multiple cleavages not shown here) liberate the neurotoxic Abeta peptides 42 and 40 (APP(672 713) and APP(672 711) respectively) (Huse et al. 2002, Ehehalt et al. 2003, Anderson et al. 2005, Fukumori et al. 2006, Takami et al. 2009, Andrew et al. 2016).
Where:
  gamma-secretase complex = complex of PSENEN, APH1, NCSTN
  APH1 = any of APH1B, APH1A
PMID: 27474742, 19828817, 12515826, 11847218, 16174740, 16605258, 10423252, 12829747
Next: step 11

(11) APP(672-713),APP(672-711) translocate from endosome lumen to extracellular region
Inputs: Beta-amyloid [endosome lumen]
Outputs: Beta-amyloid [extracellular region]
The Abeta peptides 42 and 40 (APP(672-713) and APP(673-711) respectively) are thought to be the main fibril-forming peptides implicated in neurodegenerative disorders. They translocate from the endosomal lumen to the extracellular region by an unknown mechanism (Qui et al. 2015, Baranello et al. 2015).
Where:
  Beta-amyloid = any of APP(672-713), APP(672-711)
PMID: 25523424, 26018760
Next: step 12

(12) Amyloid precursor proteins form ordered fibrils
Inputs: Amyloid fibril monomers
Outputs: Amyloid fibril main peptide chains
Compartment: extracellular region
Amyloid fibril formation is associated with a wide range of diseases (Chiti & Dobson 2006), though the accumulation and deposition of fibrillar material does not correlate well with disease pathogenesis and it is now widely believed that oligomeric amyloid forms are largely responsible for the cytotoxic effects of amyloid (Glabe 2009). Fibrils have been described as more like crystalline polymer structures than the protein monomers they are derived from (Wetzel et al. 2007). In vitro, fibril formation is usually preceded by the association of monomers into oligomeric structures (Kodali & Wetzel 2007), though this remains to be established in vivo. Amyloid-beta forms spherical structures with around 12 units (Bernstein et al. 2005). Larger structures called protofibrils are also observed, non-spherical filamentous structures lacking a periodic substructure (Goldsbury 2005).
Where:
  Amyloid fibril monomers = any of Localized amyloid fibril monomers, Systemic amyloid fibril monomers
  Localized amyloid fibril monomers = any of Beta-amyloid, CALCA(85-116), IAPP(34-70), NPPA(124-151), PRL, Human Insulin Analogues, MFGE8(268-317), TGFBI, LTF, SEMG1, ODAM, SNCA
  Human Insulin Analogues = any of Insulin_Glargine, Insulin_Humalog(Lispro), Insulin_Detemir(Levemir), Insulin Aspart (Novolog), Insulin Glulisine (Apidra)
  Insulin_Glargine = complex of Insulin Glargine B Chain, Insulin Glargine A Chain
  Insulin Glargine B Chain: with Replacement of residues 54 to 54 by TRR, L-cystine (cross-link) at 31, L-cystine (cross-link) at 43
  Insulin Glargine A Chain: with L-cystine (cross-link) at 95, L-asparagine 110 mutated, L-cystine (cross-link) at 109, L-cystine (cross-link) at 96
  Insulin_Humalog(Lispro) = complex of Insulin Humalog B Chain, 4xHC-INS(90-110)
  Insulin Humalog B Chain: with L-proline 52 mutated, L-lysine 53 mutated, L-cystine (cross-link) at 31, L-cystine (cross-link) at 43
  4xHC-INS(90-110): with L-cystine (cross-link) at 95, L-cystine (cross-link) at 109, L-cystine (cross-link) at 96
  Insulin_Detemir(Levemir) = complex of 2xHC-Myri-INS(25-53), 4xHC-INS(90-110)
  2xHC-Myri-INS(25-53): with N6-myristoyl-L-lysine at 53, L-cystine (cross-link) at 31, L-cystine (cross-link) at 43
  Insulin Aspart (Novolog) = complex of Insulin Aspart B Chain, 4xHC-INS(90-110)
  Insulin Aspart B Chain: with L-proline 52 mutated, L-cystine (cross-link) at 31, L-cystine (cross-link) at 43
  Insulin Glulisine (Apidra) = complex of Insulin Glulisine B Chain, 4xHC-INS(90-110)
  Insulin Glulisine B Chain: with L-lysine 53 mutated, L-asparagine 27 mutated, L-cystine (cross-link) at 31, L-cystine (cross-link) at 43
  Systemic amyloid fibril monomers = any of APOA4(21-94), B2M(21-119), TTR, APOA1(25-107) {L-arginine 50 mutated}, Variant apolipoprotein AII, GSN(200-270), LYZ {L-isoleucine 56 mutated}, CST3 {L-leucine 68 mutated}, Variant fibrinogen alpha chain (FGA), ITM2B(244-266), SAA1(19-94)
  Variant fibrinogen alpha chain (FGA): with L-glutamine 573 mutated
  Amyloid fibril main peptide chains = any of Localized amyloid fibril main peptide chains, Systemic amyloid fibril main peptide chains
  Localized amyloid fibril main peptide chains = any of Beta amyloid fibril, Calcitonin amyloid fibril, Islet amyloid polypeptide fibril, Atrial natriuretic factor amyloid fibril, Prolactin amyloid fibril, Human insulin analogue amyloid fibrils, Medin amyloid fibril, Kerato-epithelin amyloid fibril, Lactoferrin amyloid fibril, Semenogelin-1 amyloid fibril, Odontogenic ameloblast-associated protein amyloid fibrils, Alpha-synuclein fibril
  Systemic amyloid fibril main peptide chains = any of Amyloid protein A fibril, Apolipoprotein A-IV fibril, Beta2-microglobulin fibril, Transthyretin fibril, Variant apolipoprotein AI fibril, Variant apolipoprotein AII fibril, Gelsolin amyloid fibril, Variant lysozyme C fibril, Variant fibrinogen alpha chain fibril, Variant cystatin-C fibril, ABri/ADan amyloid fibril
PMID: 8159701, 1837051, 8490014, 15713083, 2118650, 17251001, 1849145, 16095615, 3080684, 9006323, 16756495, 3035556, 11467836, 8097946, 17198370, 10391242, 15962837, 9862427, 8870004, 1270801, 11401442, 9054935, 18484335, 279930, 18449172, 8464497, 2195544, 3094007, 2900981, 3053705, 10411933, 3142462
Next: step 28

(13) SORL1 binds APP(18-770)
Inputs: SORL1 [endosome membrane] + APP(18-770) [endosome lumen]
Outputs: SORL1:APP(18-770) [endosome lumen]
The sortilin-related receptor (SORL1) is expressed mainly in brain, where it is most abundant in the cerebellum, cerebral cortex and the occipital pole. It acts as a sorting receptor that mediates anterograde and retrograde movement of APP between the trans-Golgi network and early endosomes, thereby restricting delivery of the APP precursor to endocytic compartments that favour amyloidogenic peptide production (Andersen et al. 2005, Willnow & Andersen 2013, Yin et al. 2015, Hermey 2015). Targeting SORL1 might present novel opportunities for Alzheimer's disease therapy.
Where:
  SORL1:APP(18-770) = complex of SORL1, APP(18-770)
PMID: 26807092, 16174740, 23813966, 24833601

(14) SORL1 transports APP(18-770) from endosome lumen to Golgi lumen
Inputs: SORL1:APP(18-770) [endosome lumen]
Outputs: SORL1:APP(18-770) [Golgi lumen]
The sortilin-related receptor (SORL1) is expressed mainly in brain, where it is most abundant in the cerebellum, cerebral cortex and the occipital pole. It acts as a sorting receptor that mediates anterograde and retrograde movement of APP between the trans-Golgi network and early endosomes, thereby restricting delivery of the APP precursor to endocytic compartments that favour amyloidogenic peptide production (Andersen et al. 2005, Willnow & Andersen 2013, Yin et al. 2015, Hermey 2015). Targeting SORL1 might present novel opportunities for Alzheimer's disease therapy.
PMID: 26807092, 16174740, 23813966, 24833601

(15) SIAH1:UBE2L6:Ubiquitin binds SNCA
Inputs: SNCA + SIAH1,SIAH2:UBE2L6:Ubiquitin
Outputs: SIAH1,SIAH2:UBE2L6:Ubiquitin:SNCA
Compartment: cytosol
Seven in absentia homolog 1 (SIAH1) and 2 (SIAH2) are E3 ubiquitin-protein ligases that mediates ubiquitination of a number of target proteins including Synphilin-1 (SNCAIP) (Nagano et al. 2003) and alpha-synuclein (SNCA) (Liani et al. 2004, Lee et al. 2008). Ubiquitination of SNCA by SIAH1 is disrupted by the Parkinson's Disease (PD)-linked A30P mutation but not by the A53T mutation. SIAH1 binds the E2 ubiquitin-conjugating enzyme UBE2L6 (UBCH8) (Lee et al. 2008). This facilitates the mono- and di-ubiquitination of SNCA in vivo, but does not target SNCA for proteasomal degradation, rather it promotes SNCA aggregation and enhances toxicity (Lee et al. 2008). Monoubiquitinated SNCA may work as a seed for aggregation (Engelender 2008) and recruit other PD-related proteins, such as SNCAIP and UCHL1.
Where:
  SIAH1,SIAH2:UBE2L6:Ubiquitin = complex of UBE2L6:Ubiquitin, SIAH1, SIAH2
  UBE2L6:Ubiquitin = complex of ubiquitin, UBE2L6
  ubiquitin = any of RPS27A(1-76), UBA52(1-76), UBB(1-76), UBB(77-152), UBB(153-228), UBC(1-76), UBC(77-152), UBC(153-228), UBC(229-304), UBC(305-380), UBC(381-456), UBC(457-532), UBC(533-608), UBC(609-684)
  SIAH1, SIAH2 = any of SIAH1, SIAH2
  SIAH1,SIAH2:UBE2L6:Ubiquitin:SNCA = complex of SNCA, SIAH1,SIAH2:UBE2L6:Ubiquitin
PMID: 15064394, 18216494, 14506261, 18065497
Next: step 16

(16) SIAH1:UBE2L6:Ubiquitin ubiquitinates SNCA
Inputs: SIAH1,SIAH2:UBE2L6:Ubiquitin:SNCA
Outputs: SIAH1:UBE2L6:Ub-SNCA
Compartment: cytosol
Catalysed by: SIAH1,SIAH2:UBE2L6:Ubiquitin:SNCA, ubiquitin-protein transferase activity (active unit: SIAH1, SIAH2) (EC 6.3.2.19)
SIAH1 transfers ubiquitin from UBE2L6 to SNCA, generating monoubiquitinated SNCA (Ub-SNCA) (Liani et al 2004, Rott et al. 2008, Lee et al. 2008). Monoubiquitination of SNCA promotes its aggregation in vitro and in vivo, which is toxic to cells. Lewy Bodies, a characteristic of Parkinson's Disease, contain monoubiquitinted SNCA deposits (Hasegawa et al. 2002). Mass spectrometry analysis demonstrates that SIAH monoubiquitinates alpha-synuclein at lysines 12, 21, and 23 (Rott et al. 2008).
Monoubiquitination is generally thought to lead to degradation via the lysosomal pathway (d'Azzo et al. 2005) but monoubiquitinated SNCA appears to be preferentially targeted for degradation by the proteasome (Rott et al. 2011).
Where:
  SIAH1:UBE2L6:Ub-SNCA = complex of Ub-SNCA, SIAH1, UBE2L6
  Ub-SNCA: with ubiquitinylated lysine
PMID: 15064394, 22065755, 18070888, 15882441, 12377775, 18065497
Next: step 17

(17) Ub-SNCA dissociates from the conjugating enzyme
Inputs: SIAH1:UBE2L6:Ub-SNCA
Outputs: Ub-SNCA + SIAH1 + UBE2L6
Compartment: cytosol
SNCA is monoubiquitinated and under some circumstances released to accumulate in the cell. Alternatively Ub-SNCA may undergo further rounds of ubiquitination producing diubiquitinated or polyubiquitinated forms. The precise mechanism of release and subsequent further ubiquitination is unclear (Sadowski et al. 2011); the E3 ligase may remain bound to SNCA while the E2 ligase dissociates to be replaced by a Ubiquitin-associated replacement, or the E2/E3 complex may dissociate completely allowing a different E3 to bind the SNCA substrate.
PMID: 22131221, 18070888
Next: step 18

(18) USP9X binds Ub-SNCA
Inputs: USP9X + Ub-SNCA
Outputs: USP9X:Ub-SNCA
Compartment: cytosol
The deubiquitinase USP9X binds and deubiquitinates alpha-synuclein (SNCA) in vitro and in vivo, showing co-accumulation with SNCA in Lewy Bodies. Knockdown of USP9X expression in conditions of proteolytic inhibition leads to the accumulation of monoubiquitinated SNCA and increases the aggregation of SNCA into toxic inclusions, strengthening the connection between monoubiquitination, inclusion formation, and toxicity of SNCA. USP9X cytosolic levels are lower in Diffuse Lewy Body disease and Parkinson's Disease tissues, which may contribute to the accumulation and aggregation of monoubiquitinated SNCA (Rott et al. 2011).
Where:
  USP9X:Ub-SNCA = complex of USP9X, Ub-SNCA
PMID: 22065755
Next: step 19

(19) USP9X deubiquitinates Ub-SNCA
Inputs: USP9X:Ub-SNCA
Outputs: USPX9:SNCA + ubiquitin
Compartment: cytosol
Catalysed by: USP9X:Ub-SNCA, cysteine-type peptidase activity (active unit: USP9X) (EC 3.4)
The deubiquitinase USP9X binds and deubiquitinates alpha-synuclein (SNCA) in vitro and in vivo, showing co-accumulation with SNCA in Lewy Bodies. Knockdown of USP9X expression in conditions of proteolytic inhibition leads to the accumulation of monoubiquitinated SNCA and increases the aggregation of SNCA into toxic inclusions, strengthening the connection between monoubiquitination, inclusion formation, and toxicity of SNCA. USP9X cytosolic levels are lower in Diffuse Lewy Body disease and Parkinson's Disease tissues, which may contribute to the accumulation and aggregation of monoubiquitinated SNCA (Rott et al. 2011).
Where:
  USPX9:SNCA = complex of SNCA, USP9X
PMID: 22065755

(20) USP9X:SNCA dissociates
Inputs: USPX9:SNCA
Outputs: SNCA + USP9X
Compartment: cytosol
Following the removal of ubiquitin, SNCA is released by USP9X (Rott et al. 2011).
PMID: 22065755, 22131221

(21) ADAM10:Zn2+ binds TSPANs
Inputs: ADAM10:Zn2+ + TSPANs
Outputs: ADAM10:Zn2+:TSPANs
Compartment: endoplasmic reticulum lumen
The ADAM (A disintegrin and metalloprotease domain) family are membrane-anchored metalloproteases that mediate the proteolytic cleavage of many transmembrane proteins within their extracellular regions. This so-called ectodomain shedding plays an important role in many cell and developmental processes. ADAM10 (A Disintegrin and Metalloproteinase 10) has been identified as the major physiological alpha-secretase in neurons (Lammich et al. 1999, Kuhn et al. 2010), responsible for cleaving amyloid precursor protein (APP) in a non-amyloidogenic manner and producing APPs-alpha, a neuroprotective APP-derived peptide.
The trafficking of ADAM10 is regulated by a subgroup of the tetraspanin superfamily which have eight cysteines in the largest of the two extracellular domains and are referred to as TspanC8 tetraspanins. Tetraspanins associate specifically and directly with a limited number of proteins, and also with other tetraspanins, thereby generating a "tetraspanin web". Through these interactions, tetraspanins are believed to have a role in cell and membrane compartmentalisation (Charrin et al. 2014). TSPAN4, 14, 15 and 33 are thought to mediate ADAM10 exit from the ER and transport to the plasma membrane in a variety of ways (Noy et al. 2016, Jouannet et al. 2016).
Where:
  ADAM10:Zn2+ = complex of Zn2+, ADAM10
  TSPANs = any of TSPAN14, TSPAN15, TSPAN33, TSPAN5
  ADAM10:Zn2+:TSPANs = complex of ADAM10:Zn2+, TSPANs
PMID: 10097139, 26686862, 26668317, 20676056
Next: step 22

(22) ADAM10:Zn2+:TSPANs translocates from ER lumen to plasma membrane
Inputs: ADAM10:Zn2+:TSPANs [endoplasmic reticulum lumen]
Outputs: ADAM10:Zn2+:TSPANs [plasma membrane]
The ADAM (A disintegrin and metalloprotease domain) family are membrane-anchored metalloproteases that mediate the proteolytic cleavage of many transmembrane proteins within their extracellular regions. This so-called ectodomain shedding plays an important role in many cell and developmental processes. ADAM10 (A Disintegrin and Metalloproteinase 10) has been identified as the major physiological alpha-secretase in neurons (Lammich et al. 1999, Kuhn et al. 2010), responsible for cleaving amyloid precursor protein (APP) in a non-amyloidogenic manner and producing APPs-alpha, a neuroprotective APP-derived peptide.
The trafficking of ADAM10 is regulated by a subgroup of the tetraspanin superfamily referred to as TspanC8 tetraspanins. TSPAN4, 14, 15 and 33 are thought to mediate ADAM10 exit from the ER and transport to the plasma membrane in a variety of ways (Noy et al. 2016, Jouannet et al. 2016).
PMID: 10097139, 26686862, 26668317, 20676056

(23) ADAM10:Zn2+:TSPANs cleaves APP(18-770)
Inputs: APP(18-770) [plasma membrane]
Outputs: APP(18-687) [extracellular region] + APP(688-770) [plasma membrane]
Catalysed by: ADAM10:Zn2+:TSPANs [plasma membrane], metalloendopeptidase activity (active unit: ADAM10:Zn2+) (EC 3.4.24.-)
ADAM10 (A Disintegrin and Metalloproteinase 10) has been identified as the major physiological alpha-secretase in neurons (Lammich et al. 1999, Kuhn et al. 2010), responsible for cleaving amyloid precursor protein (APP(18-770)) in a non-amyloidogenic manner and producing APPs-alpha (APP(18-687), a neuroprotective APP-derived peptide (Mockett et al. 2017, Endres & Deller 2017). This cleavage also produces a cellular fragment, C83/CTF-alpha (APP(688-770). Cleavage by alpha-secretase at the cell surface is the major pathway in APP processing, accounting for 80–90% of APP turnover.
PMID: 28367112, 10097139, 28223920, 20676056

(24) SIAH1, SIAH2 bind SNCAIP
Inputs: SNCAIP + SIAH1, SIAH2
Outputs: SIAH1, SIAH2:SNCAIP
Compartment: cytosol
Seven in absentia homolog 1 (SIAH1) and 2 (SIAH2) are E3 ubiquitin-protein ligases that mediate ubiquitination of a number of target proteins including Synphilin-1 (SNCAIP) (Nagano et al. 2003) and alpha-synuclein (Liani et al. 2004). They are inhibited by the 1A isoform of SNCAIP (Szargel et al. 2009). When ubiquitinated by SIAH1, SNCAIP is targetted for proteasomal degradation (Nagano et al. 2003).
Synphilin-1 (SNCAIP) is a presynaptic protein that associates with synaptic vesicles (Ribeiro et al. 2002). It is present in many types of cytoplasmic inclusions, where it colocalizes with alpha-synuclein. It is associated with Parkinson's Disease (PD) because it is an intrinsic component of Lewy bodies (Wakabayashi et al. 2000) and a mutation of the SNCAIP gene has been identified in some PD patients (Marx et al. 2003), suggesting that accumulation of synphilin-1 and its interaction with alpha-synuclein may be relevant for Lewy body formation in PD.
Synphilin-1 (SNCAIP) is ubiquitinated by several other E3 ubiquitin-ligases, including Parkin (Chung et al. 2001) and Dorfin (Ito et al. 2003).
Where:
  SIAH1, SIAH2:SNCAIP = complex of SNCAIP, SIAH1, SIAH2
PMID: 11590439, 15064394, 10762166, 11956199, 14506261, 12750386, 12761037, 19224863
Next: step 25

(25) SIAH1, SIAH2 ubiquitinate SNCAIP
Inputs: SNCAIP + PolyUb
Outputs: PolyUb-SNCAIP
Compartment: cytosol
Catalysed by: SIAH1, SIAH2:SNCAIP, ubiquitin-protein transferase activity (active unit: SIAH1, SIAH2) (EC 6.3.2.19)
Negative regulators: SNCAIP
Seven in absentia homolog (SIAH1) and 2 (SIAH2) are E3 ubiquitin-protein ligases that mediate ubiquitination of a number of target proteins including Synphilin-1 (SNCAIP) (Nagano et al. 2003, Liani et al. 2004). When ubiquitinated by SIAH1, SNCAIP is targetted for proteasomal degradation (Nagano et al. 2003). SIAH1 and SIAH2 are inhibited by the 1A isoform of SNCAIP (Szargel et al. 2009). SIAH1 can bind the brain-enriched E2 ubiquitin-conjugating enzyme UBE2L6 (Lee et al. 2008) but the E2 involved in SNCAIP ubiquitination has not been established.
Synphilin-1 (SNCAIP) is a presynaptic protein that associates with synaptic vesicles (Ribeiro et al. 2002). It is present in many types of cytoplasmic inclusions, where it colocalizes with alpha-synuclein. It is associated with Parkinson's Disease (PD) because it is an intrinsic component of Lewy bodies (Wakabayashi et al. 2000) and a mutation of the SNCAIP gene has been identified in some PD patients (Marx et al. 2003), suggesting that accumulation of synphilin-1 and its interaction with alpha-synuclein may be relevant for Lewy body formation in PD.
Synphilin-1 (SNCAIP) is ubiquitinated by several other E3 ubiquitin-ligases, including Parkin (Chung et al. 2001) and Dorfin (Ito et al. 2003).
Where:
  PolyUb = any of K6polyUb, K11polyUb, K48-polyubiquitin, K63polyUb, K27polyUb, K29polyUb, K33polyUb
  PolyUb-SNCAIP: with ubiquitinylated lysine
PMID: 11590439, 15064394, 10762166, 11956199, 14506261, 12750386, 18065497, 12761037, 19224863

(26) Serum amyloid P-component forms homopentamers
Inputs: 10 Ca2+ + 5 APCS(20-223)
Outputs: Serum amyloid P-component homopentamer
Compartment: extracellular region
Serum amyloid P component (SAP) is a member of the pentraxin family, characterized by the formation of pentameric ring structures. Each member of the ring has two associated calcium ions. SAP is an acute phase reactant, highly induced by IL-6. It has 50% homology with the related C-reactive peptide.
Where:
  Serum amyloid P-component homopentamer = complex of 10 Ca2+, 5 APCS(20-223)
PMID: 8114934
Next: step 28, step 27, step 29

(27) Serum amyloid P binds DNA and chromatin
Inputs: Serum amyloid P-component homopentamer + Double-stranded DNA and chromatin
Outputs: Serum amyloid P-component pentamer:Double-stranded DNA
Compartment: extracellular region
Serum amyloid P component (SAP) binds DNA and chromatin in a calcium dependent manner in physiological conditions (Pepys et al. 1987). This binding displaces H1-type histones (Butler et al. 1990), solubilizing chromatin which is otherwise insoluble in extracellular fluids. SAP may therefore participate in the in vivo handling of chromatin exposed by cell death. SAP knockout mice spontaneously develop antinuclear autoimmunity and severe glomerulonephritis, a phenotype resembling human systemic lupus erythematosus, a serious autoimmune disease, suggesting that SAP binding may play a role in reducing the immunogenicity of chromatin and preventing autoimmunity (Bickerstaff et al. 1999).
Where:
  Double-stranded DNA and chromatin = any of dsDNA, Chromatin
  dsDNA = deoxyribonucleic acid
  Chromatin = complex of Nucleosome (Deacetylated), dsDNA
  Nucleosome (Deacetylated) = complex of 2 Histone H2B, 2 Histone H3, 2 HIST1H4A (H4C1), 2 Histone H2A
  Histone H2B = any of HIST1H2BK, HIST3H2BB, HIST1H2BA (H2BC1), HIST1H2BC (H2BC4), HIST1H2BD (H2BC5), HIST1H2BL, HIST1H2BN, HIST1H2BM, HIST1H2BB (H2BC3), HIST1H2BH (H2BC9), HIST1H2BO, HIST2H2BE, HIST1H2BJ, H2BFS (H2BC12L)
  Histone H3 = any of HIST1H3A (H3C1), HIST2H3A (H3C15), H3F3A (H3-3A)
  Histone H2A = any of Histone H2A-Bbd (H2AB1), HIST1H2AB (H2AC4), HIST1H2AJ, HIST1H2AD (H2AC7), HIST1H2AC (H2AC6), HIST2H2AA3, HIST2H2AC, H2AFX (H2AX), H2AFZ (H2AZ1)
  Serum amyloid P-component pentamer:Double-stranded DNA = complex of Serum amyloid P-component homopentamer, Double-stranded DNA and chromatin
PMID: 3675579, 8033412, 10371509, 2358775

(28) Amyloid fibrils have additional components
Inputs: Amyloid fibril main peptide chains [extracellular region] + HSPG2(22-4391) [extracellular region] + APOE-4 {L-cysteine 112 mutated} [extracellular region] + Serum amyloid P-component homopentamer [extracellular region] + GAG [plasma membrane]
Outputs: Amyloid fibrils [plasma membrane]
In addition to the main fibril peptide, mature amyloid fibrils have additional components. Serum amyloid P component (SAP) binds to all types of amyloid fibrils and is a universal constituent of amyloid deposits. SAP binding protects amyloid fibrils from proteolytic degradation (Tennent et al. 1995, Westermark 2005). SAP may function as a chaperone for amyloid formation (Coker et al. 2000).
Glycosaminoglycans (GAGs) and proteoglycans are found associated with all types of amyloid deposits (Alexandrescu 2005). Of the different types of GAG heparan sulfate and dermatan sulfate are the most prominent in amyloid deposits (Hirschfield & Hawkins, 2003). GAGs have been implicated in the nucleation of fibrils, they can also stabilize mature fibrils against dissociation (Yamaguchi et al. 2003) and proteolytic degradation (Gupta-Bansal et al. 1995).
Perlecan coimmunolocalizes with all types of amyloids (Snow & Wright 1989), accelerating fibril formation (Castillo et al. 1998), stabilizing them once formed (Castillo et al. 1997), and protecting them from proteolytic degradation (Gupta-Bansal et al. 1995).
APOE isoform 4 binds tightly to soluble ABeta peptide forming complexes that resist dissociation; it also binds to ABeta in its fibril form (Bales et al. 2002).
Where:
  GAG = glycosaminoglycan
  Amyloid fibrils = complex of Amyloid fibril main peptide chains, HSPG2(22-4391), APOE-4 {L-cysteine 112 mutated}, Serum amyloid P-component homopentamer, GAG
PMID: 12962700, 10583407, 9568695, 9375678, 16302959, 14993413, 2409350, 7753801, 7629198, 20807650, 15576561, 118839, 2682326, 12911560, 10812074

(29) Formation of serum amyloid P decamer
Inputs: 2 Serum amyloid P-component homopentamer
Outputs: Serum amyloid P decamer
Compartment: extracellular region
At physiological pH serum amyloid P component is a decamer of two pentameric rings lying face to face. This non-covalent interaction is readily dissociated by reducing the pH.
Where:
  Serum amyloid P decamer = complex of 2 Serum amyloid P-component homopentamer
PMID: 8114934

(30) PARK2 binds SNCAIP
Inputs: SNCAIP + PRKN
Outputs: PARK2:SNCAIP
Compartment: cytosol
Synphilin-1 (SNCAIP) is a presynaptic protein that associates with synaptic vesicles (Ribeiro et al. 2002). It is present in many types of cytoplasmic inclusions, where it colocalizes with alpha-synuclein (SNCA). It is associated with Parkinson's Disease (PD) because it is an intrinsic component of Lewy bodies (Wakabayashi et al. 2000) and a mutation of the SNCAIP gene has been identified in some PD patients (Marx et al. 2003), suggesting that accumulation of SNCAIP and its interaction with SNCA may be relevant for Lewy body formation in PD.
SNCAIP is ubiquitinated by several different E3 ubiquitin-ligases, including Parkin (PARK2). PARK2 overexpression with SNCAIP in cell culture leads to the formation of protein aggregates (Chung et al. 2001). PARK2 preferentially mediates the addition of lysine-63 (K63)-linked polyubiquitination of SNCAIP (Lim et al. 2005). This leads to SNCAIP degradation only at an unusually high PARK2 to SNCAIP ratio (Lim et al. 2005). K63-linked ubiquitination may be a signal that leads to the degradation of inclusions by autophagy when the ubiquitin-proteasome system is dysfunctional (Lin et al. 2005, Tan et al. 2008).
Where:
  PARK2:SNCAIP = complex of SNCAIP, PRKN
PMID: 11590439, 10762166, 15728840, 11956199, 17981811, 12761037

(31) PARK2 K63-Ubiquitinates SNCAIP
Inputs: SNCAIP + K63polyUb
Outputs: K63Ub-SNCAIP
Compartment: cytosol
Catalysed by: PARK2:SNCAIP, ubiquitin-protein transferase activity (active unit: PRKN) (EC 6.3.2.19)
SNCAIP is ubiquitinated by several different E3 ubiquitin-ligases, including Parkin (PARK2). PARK2 overexpression with SNCAIP in cell culture leads to the formation of protein aggregates (Chung et al. 2001). PARK2 preferentially mediates the addition of lysine-63 (K63)-linked polyubiquitination of SNCAIP (Lim et al. 2005). This leads to SNCAIP degradation only at an unusually high PARK2 to SNCAIP ratio (Lim et al. 2005). K63-linked ubiquitination may be a signal that leads to the degradation of inclusions by autophagy when the ubiquitin-proteasome system is dysfunctional (Lim et al. 2005, Tan et al. 2008).
Where:
  K63Ub-SNCAIP: with ubiquitinylated lysine
PMID: 11590439, 15728840, 17981811

(32) CALB1 binds 4xCa2+
Inputs: 4 Ca2+ + CALB1
Outputs: CALB1:4xCa2+
Compartment: cytosol
Calbindin (CALB1, aka D-28K, CAB27) is a calcium binding protein with six EF hand domains, functions as both a calcium buffer and a sensor protein and plays a vital role in neurological function. CALB1 binds four calcium ions at its four functional calcium-binding sites (EF hands 1,3,4 and 5), subsequently undergoing a conformational change. EF hands 2 and 6 are known not to bind calcium (Kojetin et al. 2006, Hobbs et al. 2009). Cholinergic neurons of the basal forebrain (BFCN) are selectively vulnerable in Alzheimer's disease (AD). Most of the BFCN in the human brain contain CALB1 and a large proportion lose their CALB1 in the course of normal aging. The BFCN which degenerate in AD lack CALB1, depriving neurons of the capacity to buffer high levels of intracellular calcium and thus leaving them vulnerable to pathological processes, such as those in AD, which can cause increased intracellular calcium, leading to their degeneration (Geula et al. 2003, Ahmadian et al. 2015).
Where:
  CALB1:4xCa2+ = complex of 4 Ca2+, CALB1
PMID: 19658395, 26417681, 16799559, 12454989

(33) SNCAIP binds alpha-synuclein
Inputs: SNCAIP + SNCAs
Outputs: SNCAIP:SNCAs
Compartment: cytosol
Synphilin-1 (SNCAIP) binds alpha-synuclein (SNCAs) in vivo, which promotes the formation of Lewy body-like inclusions that are characteristic of Parkinson's Disease (Engelender et al. 1999, Kawamata et al. 2001). SNCAIP and PARK2 (Parkin) are found in the central core of a majority of Lewy Bodies in Parkinson's disease (Bandopadhyay et al. 2005).
Where:
  SNCAs = any of SNCA, SNCA A30P
  SNCAIP:SNCAs = complex of SNCAIP, SNCAs
PMID: 11331421, 15894486, 10319874

Genes (80): ADAM10, APCS, APH1A, APH1B, APOA1, APOA4, APOE, APP, B2M, BACE1, CALB1, CALCA, CST3, FGA, FURIN, GGA1, GGA2, GGA3, GSN, H2AB1, H2AC14, H2AC18, H2AC20, H2AC4, H2AC6, H2AC7, H2AX, H2AZ1, H2BC1, H2BC11, H2BC12, H2BC12L, H2BC13, H2BC14, H2BC15, H2BC17, H2BC21, H2BC26, H2BC3, H2BC4, H2BC5, H2BC9, H3-3A, H3C1, H3C15, H4C1, HSPG2, IAPP, INS, ITM2B, LTF, LYZ, MFGE8, NAT8, NAT8B, NCSTN, NPPA, ODAM, PRKN, PRL, PSENEN, RPS27A, SAA1, SEMG1, SIAH1, SIAH2, SNCA, SNCAIP, SORL1, TGFBI, TSPAN14, TSPAN15, TSPAN33, TSPAN5, TTR, UBA52, UBB, UBC, UBE2L6, USP9X